LINC01947 (Homo sapiens): relations recorded in Comparative Toxicogenomics Database

LINC01947 is affected by aflatoxin B1 [PMID 30157460].